Key reactions involved in glycerolipid synthesis in plants
ER–plastid contact sites as molecular crossroads for plastid lipid biosynthesis. Carolina Huercano, et al. BMC Biol. 2025;23(NA). PMC12096540, F1

Schematic representation of key reactions involved in glycerolipid synthesis in plants. Fatty acids are synthesized in the chloroplast stroma by the fatty acid synthase (FAS) complex, which uses acetyl-CoA to produce fatty acids conjugated with ACP. The 18:0-ACP molecules can be desaturated to 18:1-ACP by SAD. Acyl-ACPs (16:0, 18:0 and 18:1) are either incorporated into the prokaryotic lipid synthesis pathway within the chloroplast or exported for eukaryotic lipid synthesis at the ER. To participate in ER glycerolipid synthesis, these acyl-ACPs must first be converted into acyl-CoAs and transported to the cytosol through the sequential actions of the FAT, FAX1 and LACS enzymes. The acyl group is then transferred to G3P to produce LPA, which then enters the eukaryotic lipid synthesis pathway. Subsequent reactions catalysed by LPAT and PAP generate PA and DAG, respectively. Within the chloroplast, similar reactions occur, leading to the production of analogous lipids. Additionally, in the ER, glycerolipids undergo lipid remodelling, modifying their head groups, acyl chain lengths and degrees of unsaturation. This process involves enzymes such as LPCAT, PDAT, PLD and PLC, which generate various species of Lyso-PC, PC, PA and DAG. Some of these lipids can be transferred back to the chloroplast, although most of the proteins and complexes involved in this transport remain unidentified. In the chloroplast, DAG serves as the precursor for galactolipid synthesis, which is catalysed by MGD synthases (MGDG1/2/3) and DGD synthases (DGD1/2), generating DGDG. Chloroplast enzymes are shown in green; ER enzymes are shown in orange. Question marks (“?”) indicate proteins that remain to be identifiedAbbreviations: ACP, acyl carrier protein; CoA, coenzyme A; DAG, diacylglycerol; DGK, diacylglycerol kinase; DGD, digalactosyldiacylglycerol synthases; DGDG, digalactosyldiacylglycerol; ER, endoplasmic reticulum; FAD, fatty acid desaturase; FAS, fatty acid synthase; FATA/B, fatty acyl-ACP thioesterase A/B; FAX1, fatty acid exporter 1; FFA, free fatty acid; G3P, glycerol 3-phopshate; Gal, galactose; GPAT, glycerol-3-phosphate acyltransferase; IEM, inner envelope membrane; LACS, long-chain acyl-CoA synthetase; LPA, lysophosphatidic acid; LPAT, lysophosphatidic acid acyltransferase; LPCAT, lysophosphatidylcholine acyltransferase; Lyso-PC, lysophosphatidylcholine; MGD, monogalactosyldiacylglycerol synthases; MGDG, monogalactosyldiacylglycerol; OEM, outer envelope membrane; P, phosphate, PA, phosphatidic acid; PAP, phosphatidic acid phosphatase; PC, phosphatidylcholine; PDAT, phospholipid: diacylglycerol acyltransferase 1; PLC/D, phospholipase C/D; SAD, stearoyl-acyl carrier protein Δ9 desaturase; TAG, triacylglycerol; UDP-Gal, uridine diphosphate-galactose

Automatic matches of the figure's words to Homo sapiens gene names (unchecked): FAS, PC, LPA, GAL
